Pathway: bacteriochlorophyll biosynthesis (light-independent)
Organism: Pelodictyon phaeoclathratiforme (strain DSM 5477 / BU-1)

Class: Porphyrin-containing compound metabolism

Member: Light-independent protochlorophyllide reductase subunit B, gene bchB (Ppha_0325), UniProt B4SC78, EC 1.3.7.7
  chlorophyllide a + oxidized 2[4Fe-4S]-[ferredoxin] + 2 ADP + 2 phosphate = protochlorophyllide a + reduced 2[4Fe-4S]-[ferredoxin] + 2 ATP + 2 H2O [RHEA:28202]
  Cofactors: [4Fe-4S] cluster
  Function: Component of the dark-operative protochlorophyllide reductase (DPOR) that uses Mg-ATP and reduced ferredoxin to reduce ring D of protochlorophyllide (Pchlide) to form chlorophyllide a (Chlide). This reaction is light-independent. The NB-protein (BchN-BchB) is the catalytic component of the complex.
  Evidence for the pathway: by sequence model
Member: Light-independent protochlorophyllide reductase iron-sulfur ATP-binding protein, gene bchL (Ppha_0326), UniProt B4SC79, EC 1.3.7.7
  chlorophyllide a + oxidized 2[4Fe-4S]-[ferredoxin] + 2 ADP + 2 phosphate = protochlorophyllide a + reduced 2[4Fe-4S]-[ferredoxin] + 2 ATP + 2 H2O [RHEA:28202]
  Cofactors: [4Fe-4S] cluster
  Evidence for the pathway: by sequence model
